epyrifenacil
Rattus norvegicus, Comparative Toxicogenomics Database, MeSH C000722807

Epyrifenacil metabolite results in decreased activity of protein:
- Ppox (PMID 34908893)

Epyrifenacil results in decreased activity of protein:
- Ppox (PMID 34908893)

Interactions in context:
- SLCO1A1 protein results in increased uptake of epyrifenacil metabolite (PMID 34619012)
- SLCO1A4 protein results in increased uptake of epyrifenacil metabolite (PMID 34619012)
- SLCO1B2 protein results in increased uptake of epyrifenacil metabolite (PMID 34619012)
